A biosynthetic gene cluster
Organism: Streptomyces sp. NTK 937 (NCBI taxon 1487711)
Biosynthetic class: NRPS, Type I; PKS
Locus: JJOB01000001.1, positions 5307572-5323285
Annotation: completeness unknown, quality questionable, entry retired (Duplicate of BGC0001444).

Genes, in cluster order
- DT87_23830 (KDQ70104.1): multidrug MFS transporter. predicted role: transport
- DT87_23840 (KDQ70105.1): hypothetical protein. predicted role: biosynthetic, additional
- DT87_23845 (KDQ70106.1): 3-oxoacyl-ACP synthase. predicted role: biosynthetic; domains ksIII
- DT87_23850 (KDQ70107.1): Triostin synthetase I. predicted role: biosynthetic, additional; domain order AMP-binding
- DT87_23855 (KDQ70108.1): hypothetical protein. predicted role: biosynthetic, additional; domain order PP-binding
- DT87_23860 (KDQ70109.1): amidohydrolase
- DT87_23865 (KDQ70110.1): phospho-2-dehydro-3-deoxyheptonate aldolase
- DT87_23870 (KDQ70111.1): 2,3-dihydroxybenzoate-2,3-dehydrogenase. predicted role: biosynthetic, additional; domain order PKS_KR
- DT87_23875 (KDQ70112.1): isochorismatase. predicted role: biosynthetic, additional
- DT87_23880 (KDQ70113.1): anthranilate synthase. predicted role: biosynthetic, additional

References: PMID 28417606

This cluster makes caboxamycin (MIBiG BGC0001538).

Compounds
- caboxamycin: C14H9NO4, 255.0532 Da; SMILES OC(=O)C1=CC=CC2=C1N=C(O2)C1=C(O)C=CC=C1; bioactivity: antibacterial, cytotoxic

See also: BGC0001444